MNXR130970: 3(or 17)beta-hydroxysteroid dehydrogenase

Reaction: NADH (MNXM10) + androst-4-ene-3,17-dione (MNXM730402) = 4-Androsten-3alpha-ol-17-one (MNXM163197) + NAD(+) (MNXM8)
Not balanced or not checked.
Compounds:
- NADH (MNXM10; chebi:57945), C21H27N7O14P2, charge -2, SMILES NC(=O)C1=CN([C@@H]2O[C@H](COP(=O)([O-])OP(=O)([O-])OC[C@H]3O[C@@H](N4C=NC5=C4N=CN=C5N)[C@H](O)[C@@H]3O)[C@@H](O)[C@H]2O)C=CC1
- androst-4-ene-3,17-dione (MNXM730402; chebi:16422), C19H26O2, charge 0, SMILES C[C@]12CCC(=O)C=C1CC[C@@H]1[C@@H]2CC[C@]2(C)C(=O)CC[C@@H]12
- 4-Androsten-3alpha-ol-17-one (MNXM163197; sabiorkM:27262)
- NAD(+) (MNXM8; chebi:57540), C21H26N7O14P2, charge -1, SMILES NC(=O)C1=CC=C[N+]([C@@H]2O[C@H](COP(=O)([O-])OP(=O)([O-])OC[C@H]3O[C@@H](N4C=NC5=C4N=CN=C5N)[C@H](O)[C@@H]3O)[C@@H](O)[C@H]2O)=C1
EC numbers: 1.1.1.51 (3(or 17)beta-hydroxysteroid dehydrogenase)

The same reaction in each source database:
- SABIO-RK 11977: NAD+ + 4-Androsten-3alpha-ol-17-one = NADH + H+ + Androst-4-ene-3,17-dione
